maurotoxin
Type: peptide

Targets:
- KCa3.1 [KCNN4] (channel blocker, inhibition; pIC50 9.0; human; PMID 12527813)
- Kv1.3 (channel blocker; pIC50 6.8; PMID 9792177)